Chlorodiphenyl (54% Chlorine)
Canis lupus familiaris, Comparative Toxicogenomics Database, MeSH D020111

Interactions in context:
- [Chlorodiphenyl (54% Chlorine) binds to and results in increased activity of AHR protein] which results in increased activity of CYP1A1 protein (PMID 24389113)
